Organism: Homo sapiens
Source: UbiBrowser, known E3 ligase substrates

Substrates (6):
- BTRC (beta-transducin repeat containing E3 ubiquitin protein ligase): PMID 10531035
- CDKN1B (cyclin dependent kinase inhibitor 1B): PMID 19123975
- CREM (cAMP responsive element modulator): PMID 22199232
- CTNNB1 (catenin beta 1): PMID 22199232
- MYBL2 (MYB proto-oncogene like 2): PMID 22199232
- NFKBIA (NFKB inhibitor alpha): PMID 22199232

E3 family: Other
E3 ubiquitin ligase: CDC34 (cell division cycle 34, ubiquitin conjugating enzyme)
